Crosstalk among Ras, PKCζ/PKCD and the mTOR signaling pathway(s) regulating calcineurin inhibitor (CNI)-induced VEGF overexpression in renal cancer cells
Critical role of mTOR in calcineurin inhibitor-induced renal cancer progression. Aninda Basu, et al. Cell Cycle. 2012 Feb 15;11(4):633-634. PMC3318099, F1

Potential crosstalk among Ras, PKCζ/PKCδ and the mTOR signaling pathway(s) regulating calcineurin inhibitor (CNI)-induced VEGF overexpression in renal cancer cells. Following CNI treatment, the Ras-PKC pathway becomes activated and promotes transcriptional activation of VEGF through the transcription factor Sp1. Carabin may play a significant role in CNI-induced Ras activation. CNI-induced and Ras-PKC-mediated signals can also be channeled through mTOR for the regulation of VEGF expression; Ras- and PKC (PKCζ/PKCδ)-mediated signals can promote the activation mTOR complex1 (mTORC1). Together, mTOR may act as a critical intermediary signaling molecule for CNI-induced VEGF overexpression in renal cancer cells.
